Reaction: N-Acetyllactosamine + UDP-D-galactose <=> Linear B type 2 trisaccharide + UDP
KEGG reaction R06145

## Equation
N-Acetyllactosamine + UDP-D-galactose <=> Linear B type 2 trisaccharide + UDP

## Enzymes
  2.4.1.152 4-galactosyl-N-acetylglucosaminide 3-alpha-L-fucosyltransferase (EC 2.4.1.87)

## Orthologs
  N-acetyllactosaminide 3-alpha-galactosyltransferase (GGTA1, K00743)

## Comment
  Same as: R04531
